Perception of itch via MRGPRX4-mediated signaling via G-alpha-q (phospholipase c-activating, IP3, DAG) following activation by deoxycholate (Human).
GO-CAM causal activity model. Organism: Homo sapiens.

Activities:
1. G protein-coupled bile acid receptor activity, enabled by MRGPRX4 [direct assay: PMID 31500698]
   input: GNAQ [PMID 31500698]
   occurs in: plasma membrane (part of sensory neuron of dorsal root ganglion) [PMID 31500698]
   part of: phospholipase C-activating G protein-coupled receptor signaling pathway (part of sensory perception of itch) [PMID 31500698]
   small-molecule activator (+): deoxycholate
   directly positively regulates (+) step 2 (GNAQ G protein activity) [direct assay: PMID 37591889]

2. G protein activity, enabled by GNAQ [direct assay: PMID 37991948]
   occurs in: plasma membrane [PMID 19001095]
   part of: phospholipase C-activating G protein-coupled receptor signaling pathway (part of sensory perception of itch) [PMID 37991948]
   directly positively regulates (+) step 3 (PLCB3 phosphatidylinositol-4,5-bisphosphate phospholipase C activity) [direct assay: PMID 37991948]

3. phosphatidylinositol-4,5-bisphosphate phospholipase C activity, enabled by PLCB3 [direct assay: PMID 9188725]
   occurs in: cytoplasm [PMID 29122926]
   output: 1D-myo-inositol 1,4,5-trisphosphate(6-) [PMID 9188725]; 1,2-diacyl-sn-glycerol [PMID 9188725]
   part of: phospholipase C-activating G protein-coupled receptor signaling pathway [PMID 20966218]

Gene products: GNAQ, MRGPRX4, PLCB3